Class: protein

Ligands:
- Approved drug: dextromethorphan (agonist; pKi 6.3; human; PMID 10087012)
- Approved drug: opipramol (agonist; pKi 9.7; guinea pig; PMID 16033255)
- Approved drug: (-)-pentazocine (antagonist, non-selective; human)
- Approved drug: fluvoxamine (binding; pKi 7.4; human; PMID 23641311, 19200426)
- (+)-SKF 10.047 (agonist, selective; human)
- (RS)-PPCC (agonist, family selective; pKi 8.8; human; PMID 17328523)
- 1,3-ditolylguanidine (agonist, full agonist, non-selective; pKi 7.4; guinea pig; PMID 16463398)
- PRE-084 (agonist, selective; pIC50 7.4; human; PMID 1658302)
- [3H]pentazocine (agonist; human)
- blarcamesine (agonist; pIC50 6.1; human; PMID 20829307)
- pridopidine (agonist; pKi 7.1; human; PMID 33111525)
- BD-1047 (antagonist, selective; pIC50 7.4; human; PMID 8566098)
- BD-1063 (antagonist; pKi 8.2; human; PMID 22784008)
- E-52862 (antagonist, selective; pKi 7.8; human; PMID 22784008)
- EST64454 (antagonist, selective; pKi 7.7; human; PMID 33237785)
- EST73502 (antagonist; pKi 6.9; human; PMID 33064947)
- NE-100 (antagonist, selective; pIC50 8.4; human; PMID 7901723)
- PD-144418 (antagonist; pKi 10.1; mouse; PMID 9144641)
- vanoxerine (binding; pIC50 7.3; rat; PMID 1980329)

Target: sigma receptor chaperone 1
Family: Sigma receptors
Genes: human SIGMAR1; mouse Sigmar1; rat Sigmar1